Regulated entity: CTNNA3
Type: protein
Organism: Homo sapiens
Identifier: Q9UI47
Protein name: Catenin alpha-3

Curated causal relations that act on it:
GATA4 (Transcription factor GATA-4) increases the expression of CTNNA3 by transcriptional regulation.
  Evidence (PMID 21598020; Homo sapiens, cardiac muscle fiber): GATA-4 and MEF2C are known to bind to the GATA box 2 in the major promoter of CTNNA3 and this element is essential in directly regulating expression of CTNNA3 in cardiac muscle cells. The co-transfection of GATA-4 with MEF2C leads to a synergistic activation of the CTNNA3 promoter

MEF2C (Myocyte-specific enhancer factor 2C) increases the expression of CTNNA3 by transcriptional regulation.
  Evidence (PMID 21598020; Homo sapiens, cardiac muscle fiber): GATA-4 and MEF2C are known to bind to the GATA box 2 in the major promoter of CTNNA3 and this element is essential in directly regulating expression of CTNNA3 in cardiac muscle cells. The co-transfection of GATA-4 with MEF2C leads to a synergistic activation of the CTNNA3 promoter